MNXR150308: R-nitrile:glutathione R-transferase

Reaction: glutathione (MNXM490899) + Nitrile (MNXM728772) = hydrogen cyanide (MNXM727657) + an S-substituted glutathione (MNXM734335)
Not balanced or not checked.
Compounds:
- glutathione (MNXM490899; chebi:57925), C10H16N3O6S, charge -1, SMILES [NH3+][C@@H](CCC(=O)N[C@@H](CS)C(=O)NCC(=O)[O-])C(=O)[O-]
- Nitrile (MNXM728772; keggC:C00726), CN*, charge 0, SMILES [*]C#N
- hydrogen cyanide (MNXM727657; chebi:18407), CHN, charge 0, SMILES [H]C#N
- an S-substituted glutathione (MNXM734335; chebi:90779), C10H15N3O6S*, charge -1, SMILES [*]SC[C@H](NC(=O)CC[C@H]([NH3+])C(=O)[O-])C(=O)NCC(=O)[O-]
EC numbers: 2.5.1.18 (glutathione transferase)

The same reaction in each source database:
- KEGG R08511 (R-nitrile:glutathione R-transferase): Nitrile + Glutathione <=> Hydrogen cyanide + R-S-Glutathione
